# unc-31, Protein UNC-31 (Caenorhabditis elegans)

Lipid-related gene in the LIPID MAPS Proteome Database (LMP008249). Gene ID 178233. UniProt Q23658, G3MU01, H9G2V3.

Synonyms: CELE_ZK897.1
Disruption Phenotype: Worms display increased adult life span and constitutive dauer formation. {ECO:0000269 PubMed:10377425}.
Function: Calcium-binding protein involved in exocytosis of vesicles filled with neurotransmitters and neuropeptides. Probably acts upstream of fusion in the biogenesis or maintenance of mature secretory vesicles. May specifically mediate the Ca(2+)-dependent exocytosis of large dense-core vesicles (DCVs) and other dense- core vesicles (By similarity). Specifically required to activate the neuronal G-alpha pathway. Functions with G-alpha proteins from the same motor neurons to regulate locomotion. {ECO:0000250, ECO:0000269 PubMed:16272411}.
Similarity: Contains 1 C2 domain. {ECO:0000305}.
Similarity: Contains 1 MHD1 (MUNC13 homology domain 1) domain. {ECO:0000255 PROSITE-ProRule:PRU00587}.
Similarity: Contains 1 PH domain. {ECO:0000255 PROSITE- ProRule:PRU00145}.
Subcellular Location: Cytoplasmic vesicle membrane {ECO:0000250}. Cell junction, synapse {ECO:0000250}. Note=Membrane-associated to vesicles (By similarity). Strongly enriched in synaptic fractions. Often concentrated at or near active zones of motor neuron synapses. {ECO:0000250, ECO:0000269 PubMed:16272411}.
Tissue Specificity: Within the ventral, dorsal and sublateral nerve cords, it is concentrated in cholinergic synapses. Within the ventral and dorsal nerve cords, it is not concentrated at most non-cholinergic synapses in the nerve cords, such as the GABAergic, glutamatergic, and catecholaminergic synapses. However, within the nerve ring, which contains a large number of interneuronal synapses in the head, it is clearly concentrated in regions containing large numbers of non-cholinergic synapses. {ECO:0000269 PubMed:16272411}.
GO function: lipid binding (IEA); metal ion binding (IEA)
GO process: exocytosis (IEA); locomotory behavior (IMP); oviposition (IMP); protein transport (IEA); serotonin secretion (IMP)
GO component: axon (IDA); cell junction (IEA); cytoplasmic vesicle (IEA); membrane (IEA); neuronal cell body (IDA); synapse (IDA)
Domains: C2 domain; Calcium-dependent secretion activator; Munc13 homology 1; Pleckstrin homology domain; Pleckstrin homology-like domain